Target: AQP7
Class: ion channel
Family: Aquaporins
Genes: human AQP7; mouse Aqp7; rat Aqp7

Ligands:
1. Auphen (inhibitor; human; Effective at 15 μM)
2. Hg2+ (inhibitor, non-selective; human)